# Insulin-like growth factor II Drug Metabolism (SMP0129489)

Organism: Homo sapiens
Category: Metabolite Pathway / Metabolic

## Compounds and other labels in the diagram
Amino acids; Protein